MNXR186855: reaction in the MetaNetX namespace

Reaction: UNKNOWN (MNXM1104964) + vanillin (MNXM754) = 4-hydroxy-4-(4-hydroxy-3-methoxyphenyl)-tetrahydrofuro[3,4-c]furan-1-one (MNXM818888)
Not balanced or not checked.
Compounds:
- UNKNOWN (MNXM1104964; seedM:cpd28297)
- vanillin (MNXM754; chebi:18346), C8H8O3, charge 0, SMILES COC1=CC(C=O)=CC=C1O
- 4-hydroxy-4-(4-hydroxy-3-methoxyphenyl)-tetrahydrofuro[3,4-c]furan-1-one (MNXM818888; metacycM:CPD-20979), C13H14O6, charge 0, SMILES COC1=C(O)C=CC(C2(O)OCC3C(=O)OCC32)=C1

The same reaction in each source database:
- ModelSEED rxn46400: 4-hydroxy-4-(4-hydroxy-3-methoxyphenyl)-tetrahydrofuro[3,4-c]furan-1-one = Vanillin + UNKNOWN
